# HINT1-SP1 complex

Organism: Homo sapiens
Source: CORUM
Cell line: HEK293T cells
Purification: pull down
Reference: PMID 19112177

HINT1 forms a complex with Sp1 on the Src promoter and inhibits the expression of Src (PMID:19112177).

Subunits (2):
- HINT1 (histidine triad nucleotide binding protein 1): Adenosine 5'-monophosphoramidase HINT1
- SP1 (Sp1 transcription factor): Transcription factor Sp1

Functions: negative regulation of DNA-templated transcription
